MNXR193113: N-substituted formamide deformylase

Reaction: formate + butylamine = N-butylformamide + H2O
Mass and charge balanced.
EC numbers: 3.5.1.91 (N-substituted formamide deformylase)

The same reaction in each source database:
- MetaCyc RXN-21418: N-butylformamide + H2O => formate + n-butylamine
